klf3 (ZFIN:ZDB-GENE-011116-1)
Organism: Danio rerio
Type: Gene Ontology causal activity model

Annotated activities:
- klf3 has DNA-binding transcription repressor activity, RNA polymerase II-specific [direct assay: PMID 26015096]
- klf3 has chromatin binding [direct assay: PMID 26015096]
- klf3 acts causally upstream of or within erythrocyte maturation [mutant phenotype: PMID 26015096]